Left side:
- N-acetyl-L-lysine [N2-acetyl-L-lysine zwitterion]: CHEBI:61512; formula C8H16N2O3, charge 0; SMILES CC(=O)N[C@@H](CCCC[NH3+])C(=O)[O-]
- H2O [water]: CHEBI:15377; formula H2O, charge 0; SMILES O
Right side:
- L-lysine [L-lysinium(1+)]: CHEBI:32551; formula C6H15N2O2, charge 1; SMILES [NH3+]CCCC[C@H]([NH3+])C(=O)[O-]
- acetate: CHEBI:30089; formula C2H3O2, charge -1; SMILES CC(=O)[O-]
Reaction SMILES (left to right): CC(=O)N[C@@H](CCCC[NH3+])C(=O)[O-].[H]O[H]>>[NH3+]CCCC[C@H]([NH3+])C(=O)[O-].CC(=O)[O-]
Status: approved, chemically balanced.

Enzymes curated in Swiss-Prot (3 proteins, 3 organisms):
- Mus musculus (Mouse): Acy3, N-acyl-aromatic-L-amino acid amidohydrolase (carboxylate-forming) (Q91XE4; experimental; PMID:17012540)
- Homo sapiens (Human): ACY3, N-acyl-aromatic-L-amino acid amidohydrolase (carboxylate-forming) (Q96HD9; by similarity)
- Rattus norvegicus (Rat): Acy3, N-acyl-aromatic-L-amino acid amidohydrolase (carboxylate-forming) (Q5M876; by similarity)

Literature: PMID:17012540

These participants make up RHEA:28598: N-acetyl-L-lysine + H2O = L-lysine + acetate
Cross-references: KEGG R06845; MetaCyc RXN-5185
Specific form of: an N-acyl-L-amino acid + H2O = an L-alpha-amino acid + a carboxylate (RHEA:15565)
